Relations of Homo sapiens IFNA17 in Comparative Toxicogenomics Database, through Pathway Commons

IFNA17 is affected by 8'-apo-beta,psi-caroten-8'-al [PMID 17034753]; beta-carotene [PMID 17034753].